Automatic matches of the figure's words to Homo sapiens gene names (unchecked): G6PD, PSPH, PHGDH

Caption: Glucose catabolism. Upon transport into the cell, glucose is subject to the following two major pathways for metabolism: glycolysis and the pentose phosphate pathway (PPP), in which G6P appears at the crossroads of these pathways. There are three rate-limiting steps, catalyzed by hexokinase (HK), phosphofructokinase (PFK), and pyruvate kinase (PK), which converts glucose into pyruvate. Glycolysis is a major pathway for glucose metabolism, in which pyruvate can be converted into lactate by lactate dehydrogenase (LDH) or be transported into mitochondria by mitochondrial pyruvate carrier (MPC) to fuel ATP production by oxidative phosphorylation through the electron transport chain (ETC). The PPP divides into the oxidative and nonoxidative branches, which the oxidative branch generates reducing equivalents in the form of NAPDH, while the nonoxidative branch produces ribose-5-phosphate (R5P). The PPP can feed back glycolysis at the levels of glyceraldehyde 3-phosphate (3PG) and fructose-6-phosphate (F6P) (solid arrows). The 3PG metabolite can be used for the de novo synthesis of serine and glycine, which provides the essential precursors for the synthesis of proteins, nucleic acids, and lipids (dashed arrows). 6PG, 6-phosphogluconate; 3PHP, 3-phosphohydroxypyruvate; 3PS, 3-phosphoserine; F-1,6-BP, fructose-1,6-biphosphate; PEP, phosphoenolpyruvate; PHGDH, phosphoglycerate dehydrogenase; PSAT, phosphoserine aminotransferase; SHMT, serine hydroxymethyltransferase; TCA, tricarboxylic acid; G6PD, glucose-6-phosphate dehydrogenase; 6PGD, 6-phosphogluconate dehydrogenase.
Paper: Metabolic reprogramming in the pathogenesis of chronic lung diseases, including BPD, COPD, and pulmonary fibrosis. Haifeng Zhao, et al. Am J Physiol Lung Cell Mol Physiol. 2018 Apr 1;314(4):L544-L554. PMC5966782, F1
Pathway figure: Glucose catabolism
